A compound

[Properties]
- Formula: C28H50
- Exact mass: 386.3913
- Mol weight: 386.70

The compound described above: Ergostane
KEGG compound C19664

[Cross-references]
- CAS: 25318-39-2
- PubChem: 135626132
